MIBiG BGC0002276: choline

Organism: Aspergillus nidulans FGSC A4 (NCBI taxon 227321)
Biosynthetic class: NRPS, Type I
Locus: CH236925.1, positions 718082-721894. Evidence linking the locus to the compound: Heterologous expression; Enzymatic assays; Knock-out studies
Annotation: completeness unknown, quality questionable.

Compounds
choline

Genes, in cluster order
AN5318.2 (EAA62478.1; 1270 aa, + strand): hypothetical protein. predicted role: biosynthetic; domain order AMP-binding - PP-binding - TD - PKS_KR

Assembly line
Module Unk01 on AN5318.2 (NRPS type1): adenylation selecting betaine, N-dimethylglycine [Enzyme-coupled assay [PMID 31061132]]

References: PMID 31061132, doi:10.1073/pnas.1903282116